Type: protein
Organism: Homo sapiens

Targets:
[this protein] up-regulates the activity of BGLAP by carboxylation. PMID 31226734
[this protein] up-regulates the activity of F10 by carboxylation at Glu69, Glu59, Glu56, Glu72, Glu47, Glu60, Glu66, Glu65, Glu54, Glu46, Glu79. PMID 9538022, PMID 31226734
[this protein] up-regulates the activity of F2 by carboxylation at Glu72, Glu49, Glu50, Glu75, Glu59, Glu69, Glu68, Glu57, Glu62, Glu63. PMID 10556651, PMID 31226734
[this protein] up-regulates the activity of F7 by carboxylation. PMID 31226734
[this protein] up-regulates the activity of F9 by carboxylation at Glu66, Glu72, Glu61, Glu82, Glu79, Glu54, Glu86, Glu53, Glu76, Glu67, Glu73, Glu63. PMID 11133752, PMID 31226734
[this protein] up-regulates the activity of GAS6 by carboxylation. PMID 31226734
[this protein] up-regulates the activity of PROC by carboxylation. PMID 28125048
[this protein] up-regulates the activity of PROS1 by carboxylation. PMID 28125048
[this protein] up-regulates the activity of PROZ by carboxylation. PMID 28125048
[this protein] up-regulates the activity of vitamin K epoxide (small molecule) by chemical modification. PMID 31226734
[this protein] down-regulates the quantity of Reduced Vitamin K (small molecule) by chemical modification. PMID 31226734
[this protein] increases the expression of RUNX2 by transcriptional regulation (indirect). PMID 31539109
[this protein] increases the expression of SMAD2 by transcriptional regulation (indirect). PMID 31539109
[this protein] increases the expression of SMAD7 by transcriptional regulation (indirect). PMID 31539109
[this protein] increases the expression of TGFB1 by transcriptional regulation (indirect). PMID 31539109

Regulator: GGCX
Identifier: P38435
Protein name: Vitamin K-dependent gamma-carboxylase